EC 1.1.3.4: glucose oxidase (BRENDA) (part 3 of 13)

Substrates and products (continued):
- 2-deoxy-D-glucose + O2 + H2O -> 2-deoxy-D-glucono-1,5-lactone + H2O2 (recombinant enzyme); Penicillium amagasakiense [Witt 1998]
- 2-deoxy-D-glucose + O2 -> 2-deoxy-D-glucono-1,5-lactone + H2O2 (10% activity compared to beta-D-glucose); Aspergillus niger, Aspergillus niger PIL7 [Jithendar 2015]
- 2-deoxy-D-glucose + O2 -> ? (19.6% of the activity with D-glucose for the native enzyme, 5.9 for the recombinant enzyme); Talaromyces variabilis [Crognale 2006]
- 2-deoxy-d-glucose + O2 -> ? + H2O2 (10% of the activity compared to beta-D-glucose); Aspergillus niger, Aspergillus niger PIL7 [Jagathy 2017]
- 3,6-methyl-D-glucose + O2 + H2O -> 3,6-methyl-D-glucono-1,5-lactone + H2O2 (1.85% relative activity to beta-D-glucose); Aspergillus niger [Kunst 1984]
- 3,6-methyl-D-glucose + O2 -> 3-O,6-O-dimethyl-D-glucono-1,5-lactone + H2O2 (10% activity compared to beta-D-glucose); Aspergillus niger, Aspergillus niger PIL7 [Jithendar 2015]
- 3,6-methyl-D-glucose + O2 -> ? + H2O2 (10% of the activity compared to beta-D-glucose); Aspergillus niger, Aspergillus niger PIL7 [Jagathy 2017]
- 3-butene-1,2-diol + O2 -> ?; Streptomyces coelicolor [Van Hellemond 2009]
- 3-butenol + O2 -> ?; Streptomyces coelicolor [Van Hellemond 2009]
- 3-deoxy-D-glucose + O2 + H2O -> 3-deoxy-D-glucono-1,5-lactone + H2O2 (1% relative activity to D-glucose); Aspergillus niger [Pazur 1966]
- 4,6-methyl-D-glucose + O2 + H2O -> 4,6-methyl-D-glucono-1,5-lactone + H2O2 (1.22% relative activity to beta-D-glucose); Aspergillus niger [Kunst 1984]
- 4-deoxy-D-glucose + O2 + H2O -> 4-deoxy-D-glucono-1,5-lactone + H2O2 (2% relative activity to D-glucose); Aspergillus niger [Pazur 1966]
- 4-deoxy-D-glucose + O2 -> 4-deoxy-D-glucono-1,5-lactone + H2O2 (7% activity compared to beta-D-glucose); Aspergillus niger, Aspergillus niger PIL7 [Jithendar 2015]
- 4-deoxy-d-glucose + O2 -> ? + H2O2 (7% of the activity compared to beta-D-glucose); Aspergillus niger [Jagathy 2017]
- 4-O-methy-D-glucose + O2 + H2O -> 4-O-methyl-D-glucono-1,5-lactone + H2O2 (15% relative activity to D-glucose); Aspergillus niger [Pazur 1966]
- 4-O-methyl-D-glucose + O2 -> 4-O-methyl-D-glucono-1,5-lactone + H2O2 (8% activity compared to beta-D-glucose); Aspergillus niger [Jithendar 2015]
- 4-O-methyl-D-glucose + O2 -> ? + H2O2 (8% of the activity compared to beta-D-glucose); Aspergillus niger [Jagathy 2017]
- 4-pentene-1,2-diol + O2 -> ?; Streptomyces coelicolor [Van Hellemond 2009]
- 6-deoxy-6-fluoro-D-glucose + O2 + H2O -> 6-deoxy-6-fluoro-D-glucono-1,5-lactone + H2O2 (3% relative activity to beta-D-glucose, when determined with an unspecified enzyme at 0.5 M substrate concentration); Penicillium amagasakiense [Bentley 1963]
- 6-deoxy-D-glucose + O2 + H2O -> 6-deoxy-D-glucono-1,5-lactone + H2O2 (10% relative activity to D-glucose); Aspergillus niger [Pazur 1966]
- 6-deoxy-D-glucose + O2 -> 6-deoxy-D-glucono-1,5-lactone + H2O2 (12% activity compared to beta-D-glucose); Aspergillus niger [Jithendar 2015]
- 6-deoxy-d-glucose + O2 -> ? + H2O2 (12% of the activity compared to beta-D-glucose); Aspergillus niger [Jagathy 2017]
- 6-O-methyl-D-glucose + O2 + H2O -> 6-O-methyl-D-glucono-1,5-lactone + H2O2 (1% relative activity to D-glucose); Aspergillus niger [Pazur 1966]
- alpha-D-glucose + O2 + H2O -> D-glucono-1,5-lactone + H2O2 (0.64% relative activity to beta-D-glucose); Aspergillus niger [Kunst 1984]
- alpha-D-glucose + O2 + H2O -> D-glucono-1,5-lactone + H2O2 (very slow reaction); Aspergillus niger [Pazur 1966]
- alpha-methyl-D-glucoside + O2 + H2O -> ? + H2O2 (13% relative activity to D-glucose); Pleurotus ostreatus [Shin 1993]
- beta-D-glucose + 1,2-naphthoquinone -> D-glucono-1,5-lactone + ?; Aspergillus niger [Wohlfahrt 2004]
- beta-D-glucose + 1,2-naphthoquinone-4-sulfonic acid -> D-glucono-1,5-lactone + ?; Aspergillus niger [Wohlfahrt 2004]
- beta-D-glucose + 1,4-benzoquinone -> D-glucono-1,5-lactone + hydroquinone; Talaromyces funiculosus, Talaromyces funiculosus 46.1 [Semashko 2013]
- beta-D-glucose + 2,6-dichlorophenol indophenol -> D-glucono-1,5-lactone + ?; Pleurotus ostreatus, Talaromyces pinophilus, Aspergillus niger [Shin 1993, Rando 1997, Wohlfahrt 2004]
- beta-D-glucose + 4-benzoquinone <=> D-glucono-1,5-lactone + 4-benzoquinol; Pleurotus ostreatus [Shin 1993]
- beta-D-glucose + benzoquinone -> D-glucono-1,5-lactone + hydroquinone (enzyme immobilized onto alumina; product: immobilized enzyme, yield of conversion: 100%); Aspergillus niger [Alberti 1982]
- beta-D-glucose + ferrocinium-methanol -> ?; Aspergillus niger, Penicillium amagasakiense [Courjean 2011]
- beta-D-glucose + methyl-1,4-benzoquinone -> D-glucono-1,5-lactone + ?; Aspergillus niger [Wohlfahrt 2004]
- beta-D-glucose + N,N,N',N'-tetramethyl-1,4-phenylenediamine <=> ?; Pleurotus ostreatus [Shin 1993]
- beta-D-glucose + O2 + H2O -> D-glucono-1,5-lactone + H2O2; Bombyx mori, unidentified, Aspergillus niger, Penicillium amagasakiense, Talaromyces funiculosus, Talaromyces funiculosus 46.1, Aspergillus niger Z-25, Helicoverpa armigera, Penicillium canescens, Penicillium canescens CBS 120262, Aspergillus niger NRRL-3, Mucor circinelloides, Fusarium oxysporum f. sp. lycopersici, Fusarium oxysporum f. sp. lycopersici 4287, Penicillium adametzii, Penicillium adametzii LF F-2044.1, Penicillium chrysogenum [Demura 1989, Woodward 1985, Hellmuth 1995, Hatzinikolaou 1996, Kalisz 1997, Huwel 1997, Haouz 1998, Akhtar 2002, Zhang 2004, Semashko 2003, Seymour 2002, Wohlfahrt 2004, Yu 2009, Guo 2010, Hu 2008, Miron 2008, Tao 2009, Gao 2009, Johnstone-Robertson 2008, Paz-Alfaro 2009, Wu 2009, He 2009, Kumar 2009, Moreno-Jimenez 2008, Liu 2009]
- beta-D-glucose + O2 + H2O -> D-glucono-1,5-lactone + H2O2; further papers [Hashemifard 2010, Macias-Sanchez 2011, Altikatoglu 2010, Eryomin 2009, Bhatti 2009, Courjean 2011, Wang 2010]
- beta-D-glucose + O2 + H2O -> D-glucono-1,5-lactone + H2O2 (2,6-dichloroindophenol, N,N,N',N'-tetramethyl-1,4-phenylenediamine, and 4-benzoquinone can function as electron acceptors); Pleurotus ostreatus [Shin 1993]
- beta-D-glucose + O2 + H2O -> D-glucono-1,5-lactone + H2O2 (glucose is the primary substrate for the enzyme); Phanerodontia chrysosporium, Aspergillus niger, Pleurotus ostreatus, Talaromyces variabilis [Kelley 1988, Kelley 1986, Kunst 1984, Bright 1975, Pazur 1966, Shin 1993, Garzillo 1995]
- beta-D-glucose + O2 + H2O -> D-glucono-1,5-lactone + H2O2 (glucose is the primary substrate, recombinant enzyme); Penicillium amagasakiense [Witt 1998]
- beta-D-glucose + O2 + H2O -> D-glucono-1,5-lactone + H2O2 (highly specific); Aspergillus niger, Penicillium chrysogenum, Talaromyces purpureogenus, Talaromyces stipitatus, Penicillium sp., Talaromyces variabilis [Pazur 1966, Nakamatsu 1975, Garzillo 1995]
- beta-D-glucose + O2 + H2O -> D-glucono-1,5-lactone + H2O2 (hydrogel microspheres of crosslinked poly(hydroxyethyl methylacrylate-co-dimethylaminoethyl methacrylate) are used for physical and covalent immobilization. Matrix entrapment (physical immobilization) affords the higher loading capacity and higher specific activity of the immobilized enzyme. The substrate has almost solution-like access to the immobilized enzyme within the microsphere and the hydrogel presents no significant diffusional barrier to enzyme-substrate reaction. Two functional groups, imidazolium and sulfhydryl, of His and Cys respectively, may be involved at the active site for the oxidation of glucose); Aspergillus niger [Brahim 2002]
- beta-D-glucose + O2 + H2O -> D-glucono-1,5-lactone + H2O2 (kinetic mechanism); Aspergillus niger, Penicillium amagasakiense [Bright 1975]
- beta-D-glucose + O2 + H2O -> D-glucono-1,5-lactone + H2O2 (native enzyme and enzyme immobilized on activated carbon); Aspergillus niger [Cho 1978]
- beta-D-glucose + O2 + H2O -> D-glucono-1,5-lactone + H2O2 (native enzyme and enzyme immobilized on mycelium pellets); Aspergillus sp., Aspergillus sp. No.319 [Karube 1977]
- beta-D-glucose + O2 + H2O -> D-glucono-1,5-lactone + H2O2 (soluble enzyme and immobilized enzyme on collagen); Aspergillus niger [Constantinides 1973]
- beta-D-glucose + O2 + H2O -> D-glucono-1,5-lactone + H2O2 (specific for D-glucose, 2,6-dichloroindophenol can act as artificial electron acceptor); Talaromyces pinophilus [Rando 1997]
- beta-D-glucose + O2 + H2O -> D-glucono-1,5-lactone + H2O2 (the enzyme can use 2,6-dichlorophenolindophenol as hydrogen acceptor in addition to oxygen, the rate of glucose oxidation in the presence of 2,6-dichlorophenolindophenol is only 3.3% of that in the presence of oxygen); Aspergillus niger, Penicillium amagasakiense [Bentley 1963]
- beta-D-glucose + O2 + H2O => D-glucono-1,5-lactone + H2O2; Aspergillus niger [Wong 2008, Guiseppi-Elie 2009]
- beta-D-glucose + O2 + H2O => D-glucono-1,5-lactone + H2O2 (GOD is highly specific for the beta-anomer of D-glucose); Aspergillus niger [Bankar 2009]
- beta-D-glucose + O2 -> D-glucono-1,5-lactone + H2O2; Aspergillus niger, Penicillium amagasakiense, Sporidiobolus salmonicolor, Goffeauzyma gastrica, Leucosporidium creatinivorum, Goffeauzyma gilvescens, Cystobasidium laryngis, Cladosporium neopsychrotolerans, Aspergillus niger ZM-8, Aspergillus niger PIL7 [Yoshimoto 2004, Janati-Fard 2016, Yu 2011, Zhao 2009, La Rotta H. 2011, Yuivar 2017, Mano 2019, Halalipour 2020, Ge 2020, Jiang 2017, Wang 2020, Jagathy 2017, Kang 2017]
- beta-D-glucose + O2 -> D-glucono-1,5-lactone + H2O2 (D-glucose is oxidised at a much faster rate than 2-deoxy-D-glucose and D-mannose, whereas L-glucose, D-galactose, D-arabinose, D-xylose are not oxidised); Aspergillus niger [Kalisz 1991]
- beta-D-glucose + O2 -> D-glucono-1,5-lactone + H2O2 (activities toward 2-deoxy-D-glucose, galactose and maltose are negligible when compared to the beta-D-glucose. The enzyme (GOD) does not show any activity toward arabinose, lactose, fructose, xylose and sucrose); Aspergillus tubingensis, Aspergillus tubingensis CTM 507 [Kriaa 2020b]
- beta-D-glucose + O2 -> D-glucono-1,5-lactone + H2O2 (cofactor FAD is transiently reduced along the reaction mechanism); Aspergillus niger, Aspergillus niger CECT 2775 [Marin-Navarro 2015]
- beta-D-glucose + O2 -> D-glucono-1,5-lactone + H2O2 (electrocatalytical reduction of hydrogen peroxide derived from glucose oxidase, biochemical reactivity of glucose oxidase imaged by Scanning electrochemical microscopy, Prussian Blue film modified disk ultramicroelectrode); Aspergillus niger [Li 2008]
- beta-D-glucose + O2 -> D-glucono-1,5-lactone + H2O2 (enzymatic oxidation by glucose oxidase reduces FAD to FADH2, releasing H2O2 in the presence of O2); Aspergillus niger, Penicillium chrysogenum, Aspergillus niger EBL-A [Zia 2013]
- beta-D-glucose + O2 -> D-glucono-1,5-lactone + H2O2 (enzyme assay using the ABTS/horseradish peroxidase system); Aspergillus niger [Balistreri 2016]
- beta-D-glucose + O2 -> D-glucono-1,5-lactone + H2O2 (glucose oxidase used as a model protein for immobilization on a conducting polymer surface bearing abundant carboxyl groups, cyclic voltammetry applied to probe response to glucose); Aspergillus niger [Chen 2008]
- beta-D-glucose + O2 -> D-glucono-1,5-lactone + H2O2 (immobilization of biocatalysts in a membranous form, glucose oxidase as a model protein for biosensor analysis); Aspergillus niger [Kumar 2008]
- beta-D-glucose + O2 -> D-glucono-1,5-lactone + H2O2 (kinetic studies on the oxidation of beta-D-glucose combined with molecular modelling show the side chain of Arg516, which forms two hydrogen bonds with the 3-OH group of beta-D-glucose, to be absolutely essential for the efficient binding of beta-D-glucose. Of the residues forming the active site of glucose oxidase, Arg516 is the most critical amino acid for the efficient binding of beta-D-glucose by the enzyme, whereas aromatic residues at positions 73, 418 and 430 are important for the correct orientation and maximal velocity of glucose oxidation); Penicillium amagasakiense, Penicillium amagasakiense ATCC 28686 [Witt 2000]
- beta-D-glucose + O2 -> D-glucono-1,5-lactone + H2O2 (multilayer films of glucose oxidase (GOX) and poly(dimethyl diallyl ammonium chloride, PDDA) prepared by layer-by-layer deposition and analyzed by Scanning electrochemical microscopy); Aspergillus niger [Burchardt 2008]
- beta-D-glucose + O2 -> D-glucono-1,5-lactone + H2O2 (the addition of ferrous ions (Fe2+) induces the formation of hydroxyl radicals from the hydrogen peroxide, which act as initiating species for the microgel synthesis); Aspergillus niger [Gau 2018]
- beta-D-glucose + O2 -> D-glucono-1,5-lactone + H2O2 (the beta-D-glucose serves as a donor of electrons and hydrogen ions, on other side of this complex reaction, oxygen dissolved in water-based reaction media is as an acceptor. Coenzyme FAD acts as electron shuttle during catalytic action of the enzyme, FAD is converted to FADH2); Talaromyces funiculosus, Talaromyces funiculosus 46.1 [Semashko 2013]
- beta-D-glucose + O2 -> D-glucono-1,5-lactone + H2O2 (the enzyme is highly specific for D-glucose); Aspergillus niger [Vuong 2016]
- beta-D-glucose + O2 -> D-glucono-1,5-lactone + H2O2 (the reaction can be divided into reductive and oxidative step. In the reductive half of the reaction, beta-D-glucose is oxidized to D-glucono-1,5-lactone, subsequently hydrolyzed to gluconic acid, with simultaneous reduction of FAD to FADH2. In the oxidative half of the reaction, FADH2 in GOx is re-oxidized by oxygen to yield H2O2); Aspergillus niger [Kovacevic 2014]
- beta-D-glucose + O2 -> D-glucono-1,5-lactone + H2O2 (via cofactor FAD reduction to FADH2, reaction cycles, FADH2 reduces O2, overview); Penicillium sp., Penicillium sp. CBS 120262 [Simpson 2007]
- beta-D-glucose + O2 -> SL16 D-glucono-1,5-lactone + H2O2; Cladosporium neopsychrotolerans [Ge 2020]
- beta-D-glucose + p-benzoquinone -> D-glucono-1,5-lactone + ?; Aspergillus niger [Wohlfahrt 2004]
- beta-D-glucose + phenazine methosulfate -> D-glucono-1,5-lactone + ?; Aspergillus niger [Wohlfahrt 2004]
- beta-D-glucose + potassium ferricyanide -> D-glucono-1,5-lactone + ?; Aspergillus niger [Wohlfahrt 2004]
- beta-D-glucose -> D-glucono-1,5-lactone + H2O2; Aspergillus niger [Gupta 2003]
- cellobiose + O2 + H2O -> ? + H2O2 (13% relative activity to D-glucose); Pleurotus ostreatus [Shin 1993]
- D-fructose + O2 + H2O -> ? + H2O2 (4.9% relative activity to D-glucose); Talaromyces variabilis [Garzillo 1995]
- D-fructose + O2 -> ? (4.9% of the activity with D-glucose for the native enzyme, no activity with the recombinant enzyme); Talaromyces variabilis [Crognale 2006]
- D-galactose + O2 + H2O -> ? (low GOD activity); Aspergillus niger [Bankar 2009]
- D-galactose + O2 + H2O -> ? + H2O2 (recombinant enzyme); Penicillium amagasakiense [Witt 1998]
- D-glucono-1,5-lactone + O2 + H2O -> ? + H2O2 (80% relative activity to D-glucose); Pleurotus ostreatus [Shin 1993]
- D-glucose + [(1,10-phenanthroline)2(Cl)2Ru(III)] -> D-glucono-1,5-lactone + [(1,10-phenanthroline)2(Cl)2Ru(II)]; Aspergillus niger [Ivanova 2003]
- D-glucose + [(1,8-dimethyl-4,5-phenanthroline)3Ru(II)]PF6- -> D-glucono-1,5-lactone + [(1,8-dimethyl-4,5-phenanthroline)3Ru(III)]PF6-; Aspergillus niger [Ivanova 2003]
- D-glucose + [(2,2'-(4,4'dimethyl)bipyridine)2(Cl)2Ru(III)] -> D-glucono-1,5-lactone + [(2,2'-(4,4'dimethyl)bipyridine)2(Cl)2Ru(II)]; Aspergillus niger [Ivanova 2003]
- D-glucose + [(2,2'-(4,4'dimethyl)bipyridine)2(Cl)2Ru(III)]PF6- -> D-glucono-1,5-lactone + [(2,2'-(4,4'dimethyl)bipyridine)2(Cl)2Ru(II)]PF6-; Aspergillus niger [Ivanova 2003]
- D-glucose + [(2,2'-bipyridine)2(CO32-)1/2Ru(III)] -> D-glucono-1,5-lactone + [(2,2'-bipyridine)2(CO32-)1/2Ru(II)]; Aspergillus niger [Ivanova 2003]
- D-glucose + [(2,2'-bipyridine)2(H2O)2Ru(III)]PF6- -> D-glucono-1,5-lactone + [(2,2'-bipyridine)2(H2O)2Ru(II)]PF6-; Aspergillus niger [Ivanova 2003]
- D-glucose + [(2,2'-bipyridine)2(SCN-)2Ru(III)] -> D-glucono-1,5-lactone + [(2,2'-bipyridine)2(SCN-)2Ru(II)]; Aspergillus niger [Ivanova 2003]
- D-glucose + [(2,2'-bipyridine)3Ru(II)]PF6- -> D-glucono-1,5-lactone + [(2,2'-bipyridine)3Ru(III)]PF6-; Aspergillus niger [Ivanova 2003]
- D-glucose + di-(2,2'-bipyridinyl)ruthenium(III)dichloride -> D-glucono-1,5-lactone + di-(2,2'-bipyridinyl)ruthenium(II)dichloride; Aspergillus niger [Ivanova 2003]
- D-glucose + O2 -> D-glucono-1,5-lactone + H2O2; Penicillium expansum [Kim 2005]
- D-glucose + O2 -> D-glucono-1,5-lactone + H2O2 (best substrate); Talaromyces variabilis, Talaromyces variabilis P16 [Crognale 2006]
- D-glucose + O2 -> D-glucono-1,5-lactone + H2O2 (highly substrate specific enzyme); Aspergillus niger, Aspergillus niger NFCCP [Bhatti 2006]
- D-glucose + O2 <=> D-glucono-1,5-lactone + H2O2; Talaromyces purpureogenus [Nakamatsu 1975]
- D-glucosone + O2 + H2O -> ? + H2O2 (30% relative activity to beta-D-glucose); Penicillium amagasakiense [Bentley 1963]
- D-maltose + O2 + H2O -> ? (4.5% of D-glucose reactivity); Phanerodontia chrysosporium [Kelley 1988, Kelley 1986]
- D-maltose + O2 + H2O -> ? + H2O2 (21.3% relative activity to D-glucose); Talaromyces variabilis [Garzillo 1995]
- D-maltose + O2 + H2O -> ? + H2O2 (22% of the activity with beta-D-glucose); Talaromyces funiculosus, Talaromyces funiculosus 46.1 [Semashko 2003]
- D-mannitol + O2 -> ?; Streptomyces coelicolor, Streptomyces coelicolor A3(2) [Van Hellemond 2009]
- D-mannose + O2 + H2O -> ? (low GOD activity); Aspergillus niger [Bankar 2009]
- D-mannose + O2 -> ? (7.2% of the activity with D-glucose for the native enzyme, 13.4 for the recombinant enzyme); Talaromyces variabilis, Talaromyces variabilis P16 [Crognale 2006]
- D-mannose + O2 -> ? + H2O2 (9% activity compared to beta-D-glucose); Aspergillus niger [Jithendar 2015]
- D-sorbitol + O2 -> ?; Streptomyces coelicolor, Streptomyces coelicolor A3(2) [Van Hellemond 2009]
- D-xylose + O2 + H2O -> ? (3% relative activity to D-glucose); Talaromyces variabilis [Garzillo 1995]
- D-xylose + O2 + H2O -> ? (4.8% of D-glucose reactivity); Phanerodontia chrysosporium [Kelley 1988, Kelley 1986]
- D-xylose + O2 + H2O -> ? (recombinant enzyme); Penicillium amagasakiense [Witt 1998]
- D-xylose + O2 + H2O -> ? + H2O2 (11% of the activity with beta-D-glucose); Talaromyces funiculosus, Talaromyces funiculosus 46.1 [Semashko 2003]
- D-xylose + O2 -> ? (3.0% of the activity with D-glucose for the native enzyme, 5.8 for the recombinant enzyme); Talaromyces variabilis, Talaromyces variabilis P16 [Crognale 2006]
- galactose + O2 + H2O -> D-galactono-1,5-lactone + H2O2 (18% of the activity with beta-D-glucose); Talaromyces funiculosus [Semashko 2003]
- glycerol + O2 -> ?; Streptomyces coelicolor [Van Hellemond 2009]
- L-arabinose + O2 -> ?; Streptomyces coelicolor, Streptomyces coelicolor A3(2) [Van Hellemond 2009]
- L-gulono-gamma-lactone + O2 + H2O -> ? + H2O2 (62% relative activity to D-glucose); Pleurotus ostreatus [Shin 1993]

References:
[Kelley 1988] Kelley, R.L.; Reddy, C.A. Glucose oxidase of Phanerochaete chrysosporium (1988), Methods Enzymol., 161, 307-316.
[Kelley 1986] Kelley, R.L.; Reddy, C.A. Purification and characterization of glucose oxidase from ligninolytic cultures of Phanerochaete chrysosporium (1986), J. Bacteriol., 166, 269-274.
[Demura 1989] Demura, M.; Asakura, T. Immobilization of glucose oxidase with Bombyx mori silk fibroin by only stretching treatment and its application to glucose sensor (1989), Biotechnol. Bioeng., 33, 598-603.
[Woodward 1985] Woodward, J.; Wagner, M.; Lennon, K.W.; Zanin, G.; Scott, M. Coupling of glucose oxidase and Fenton's reaction for a simple and inexpensive assay of beta-glucosidase (1985), Enzyme Microb. Technol., 7, 449-453.
[Kunst 1984] Kunst, A.; Draeger, B.; Ziegenhorn, J. Colorimetric methods with glucose oxidase and peroxidase (1984), Methods Enzym. Anal. , 3rd Ed. (Bergmeyer, H. U. , ed. ), 6, 178-185.
[Alberti 1982] Alberti, B.N.; Klibanov, A.M. Preparative production of hydroquinone from benzoquinone catalysed by immobilized D-glucose oxidase (1982), Enzyme Microb. Technol., 4, 47-49.
[Cho 1978] Cho, Y.K.; Bailey, J.E. Immobilization of enzymes on activated carbon: Properties of immobilized glucoamylase, glucose oxidase, and gluconolactone (1978), Biotechnol. Bioeng., 20, 1651-1665.
[Karube 1977] Karube, I.; Hirano, K.I.; Suzuki, S. Glucose oxidase pellets (1977), Biotechnol. Bioeng., 19, 1233-1238.
[Bright 1975] Bright, H.J.; Porter, D.J.T. Flavoprotein oxidases (1975), The Enzymes, 3rd Ed. (Boyer, P. D. , ed. ), 12, 421-505.
[Constantinides 1973] Constantinides, A.; Vieth, W.R.; Fernandes, P.M. Characterization of glucose oxidase immobilized on collagen (1973), Mol. Cell. Biochem., 1, 127-133.
[Pazur 1966] Pazur, J.H. Glucose oxidase from Aspergillus niger (1966), Methods Enzymol., 9, 82-87.
[Bentley 1963] Bentley, R. Glucose oxidase (1963), The Enzymes, 2nd Ed. (Boyer, P. D. , Lardy, H. , Myrbäck, K. , eds. ), 7, 567-586.
[Nakamatsu 1975] Nakamatsu, T.; Akamatsu, T.; Miyajima, R.; Shio, I. Microbial production of glucose oxidase (1975), Agric. Biol. Chem., 39, 1803-1811.
[Shin 1993] Shin, K.S.; Youn, H.D.; Han, Y.H.; Kang, S.O.; Hah, Y.C. Purification and characterization of D-glucose oxidase from white-rot fungus Pleurotus ostreatus (1993), Eur. J. Biochem., 215, 747-752.
[Hellmuth 1995] Hellmuth, K.; Pluschkell, S.; Jung, J.K.; Ruttkowski, E.; Rinas, U. Optimization of glucose oxidase production by Aspergillus niger using genetic- and process-engineering techniques (1995), Appl. Microbiol. Biotechnol., 43, 978-984.
[Garzillo 1995] Garzillo, A.M.V.; Di Paolo, S.; Fenice, M.; Petruccioli, M.; Buonocore, V.; Federici, F. Production, purification and characterization of glucose oxidase from Penicillium variabile P16 (1995), Biotechnol. Appl. Biochem., 22, 169-178.
[Hatzinikolaou 1996] Hatzinikolaou, D.G.; Hansen, O.C.; Macris, B.J.; Tingey, A.; Kekos, D.; Goodenough, P.; Stougaard, P. A new glucose oxidase from Aspergillus niger: characterization and regulation studies of enzyme and gene (1996), Appl. Microbiol. Biotechnol., 46, 371-381.
[Kalisz 1997] Kalisz, H.M.; Hendle, J.; Schmid, R.D. Structural and biochemical properties of glycosylated and deglycosylated glucose oxidase from Penicillium amagasakiense (1997), Appl. Microbiol. Biotechnol., 47, 502-507.
[Rando 1997] Rando, D.; Kohring, G.W.; Giffhorn, F. Production, purification and characterization of glucose oxidase from a newly isolated strain of Penicillium pinophilum (1997), Appl. Microbiol. Biotechnol., 48, 34-40.
[Huwel 1997] Huwel, S.; Haalck, L.; Conrath, N.; Spener, F. Maltose phosphorylase from Lactobacillus brevis: purification, characterization, and application in a biosensor for ortho-phosphate (1997), Enzyme Microb. Technol., 21, 413-420.
[Witt 1998] Witt, S.; Singh, M.; Kalisz, H.M. Structural and kinetic properties of nonglycosylated recombinant Penicillium amagasakiense glucose oxidase expressed in Escherichia coli (1998), Appl. Environ. Microbiol., 64, 1405-1411.
[Haouz 1998] Haouz, A.; Twist, C.; Zentz, C.; Tauc, P.; Alpert, B. Dynamic and structural properties of glucose oxidase enzyme (1998), Eur. Biophys. J., 27, 19-25.
[Akhtar 2002] Akhtar, M.S.; Ahmad, A.; Bhakuni, V. Divalent cation induced changes in structural properties of the dimeric enzyme glucose oxidase: dual effect of dimer stabilization and dissociation with loss of cooperative interactions in enzyme monomer (2002), Biochemistry, 41, 7142-7149.
[Zhang 2004] Zhang, W.; Huang, Y.; Dai, H.; Wang, X.; Fan, C.; Li, G. Tuning the redox and enzymatic activity of glucose oxidase in layered organic films and its application in glucose biosensors (2004), Anal. Biochem., 329, 85-90.
[Semashko 2003] Semashko, T.V.; Mikhailova, R.V.; Eremin, A.N. Extracellular glucose oxidase of Penicillium funiculosum 46.1 (2003), Appl. Biochem. Microbiol., 39, 368-374.
[Seymour 2002] Seymour, S.L.; Klinman, J.P. Comparison of rates and kinetic isotope effects using PEG-modified variants and glycoforms of glucose oxidase: the relationship of modification of the protein envelope to C-H activation and tunneling (2002), Biochemistry, 41, 8747-8758.
[Ivanova 2003] Ivanova, E.V.; Ershov, A.Y.; Laurinavicius, V.; Meskus, R.; Ryabov, A.D. Comparative kinetic study of D-glucose oxidation by ruthenium(III) compounds catalyzed by FAD-dependent glucose oxidase and PQQ-dependent glucose dehydrogenase (2003), Biochemistry, 68, 407-415.
[Yoshimoto 2004] Yoshimoto, M.; Miyazaki, Y.; Sato, M.; Fukunaga, K.; Kuboi, R.; Nakao, K. Mechanism for high stability of liposomal glucose oxidase to inhibitor hydrogen peroxide produced in prolonged glucose oxidation (2004), Bioconjug. Chem., 15, 1055-1061.
[Gupta 2003] Gupta, S.; Mukhopadhyay, L.; Moulik, S.P. Kinetics in microemulsion V. Glucose oxidase catalyzed oxidation of beta-D-glucose in aqueous, micellar and water-in-oil microemulsion media (2003), Indian J. Biochem. Biophys., 40, 340-349.
[Brahim 2002] Brahim, S.; Narinesingh, D.; Guiseppi-Elie, A. Kinetics of glucose oxidase immobilized in p(HEMA)-hydrogel microspheres in a packed-bed bioreactor (2002), J. Mol. Catal. B, 18, 69-80.
[Wohlfahrt 2004] Wohlfahrt, G.; Trivic, S.; Zeremski, J.; Pericin, D.; Leskovac, V. The chemical mechanism of action of glucose oxidase from Aspergillus niger (2004), Mol. Cell. Biochem., 260, 69-83.
[Bhatti 2006] Bhatti, H.N.; Madeeha, M.; Asgher, M.; Batool, N. Purification and thermodynamic characterization of glucose oxidase from a newly isolated strain of Aspergillus niger (2006), Can. J. Microbiol., 52, 519-524.
[Crognale 2006] Crognale, S.; Pulci, V.; Brozzoli, V.; Petruccioli, M.; Federici, F. Expression of Penicillium variabile P16 glucose oxidase gene in Pichia pastoris and characterization of the recombinant enzyme (2006), Enzyme Microb. Technol., 39, 1230-1235.
[Kim 2005] Kim, H.; Kimura, S.; Ohno, N.; Okadome, M.; Takahashi, H.; Amachi, S.; Shinoyama, H.; Fujii, T. Purification of glucose oxidase and catalase produced by the apple blue mold, Penicillium expansum O-385-10, and their characteristics including the browning of apple fruit (2005), Jpn. J. Food Microbiol., 22, 10-16.
[Simpson 2007] Simpson, C.; Jordaan, J.; Gardiner, N.S.; Whiteley, C. Isolation, purification and characterization of a novel glucose oxidase from Penicillium sp. CBS 120262 optimally active at neutral pH (2007), Protein Expr. Purif., 51, 260-266.
[Li 2008] Li, J.; Yu, J. Fabrication of Prussian Blue modified ultramicroelectrode for GOD imaging using scanning electrochemical microscopy (2008), Bioelectrochemistry, 72, 102-106.
[Burchardt 2008] Burchardt, M.; Wittstock, G. Kinetic studies of glucose oxidase in polyelectrolyte multilayer films by means of scanning electrochemical microscopy (SECM) (2008), Bioelectrochemistry, 72, 66-76.
[Chen 2008] Chen, S.; Chen, W.; Xue, G. Electrogeneration of polypyrrole/alginate films for immobilization of glucose oxidase (2008), Macromol. Biosci., 8, 478-483.
[Kumar 2008] Kumar, J.; DSouza, S.F. Preparation of PVA membrane for immobilization of GOD for glucose biosensor (2008), Talanta, 75, 183-188.
[Van Hellemond 2009] Van Hellemond, E.; Vermote, L.; Koolen, W.; Sonke, T.; Zandvoort, E.; Heuts, D.; Janssen, D.; Fraaije, M. Exploring the biocatalytic scope of alditol oxidase from Streptomyces coelicolor (2009), Adv. Synth. Catal., 351, 1523-1530.
[Yu 2009] Yu, J.H.; Kang, S.G.; Jung, U.Y.; Jun, C.H.; Kim, H. Effects of omega-3 fatty acids on apoptosis of human gastric epithelial cells exposed to silica-immobilized glucose oxidase (2009), Ann. N. Y. Acad. Sci., 1171, 359-364.
[Guo 2010] Guo, Y.; Lu, F.; Zhao, H.; Tang, Y.; Lu, Z. Cloning and heterologous expression of glucose oxidase gene from Aspergillus niger Z-25 in Pichia pastoris (2010), Appl. Biochem. Biotechnol., 162, 498-509.
[Wong 2008] Wong, C.M.; Wong, K.H.; Chen, X.D. Glucose oxidase: natural occurrence, function, properties and industrial applications (2008), Appl. Microbiol. Biotechnol., 78, 927-938.
[Hu 2008] Hu, Y.H.; Leung, D.W.; Kang, L.; Wang, C.Z. Diet factors responsible for the change of the glucose oxidase activity in labial salivary glands of Helicoverpa armigera (2008), Arch. Insect Biochem. Physiol., 68, 113-121.
[Miron 2008] Miron, J.; Vazquez, J.; Gonzalez, M.; Murado, M. Joint effect of nitrogen and phosphorous on glucose oxidase production by Aspergillus niger: Discussion of an experimental design with a risk of co-linearity (2008), Biochem. Eng. J., 40, 54-63.
[Tao 2009] Tao, Z.; Raffel, R.A.; Souid, A.K.; Goodisman, J. Kinetic studies on enzyme-catalyzed reactions: oxidation of glucose, decomposition of hydrogen peroxide and their combination (2009), Biophys. J., 96, 2977-2988.
[Gao 2009] Gao, F.; Courjean, O.; Mano, N. An improved glucose/O2 membrane-less biofuel cell through glucose oxidase purification (2009), Biosens. Bioelectron., 25, 356-361.
[Bankar 2009] Bankar, S.B.; Bule, M.V.; Singhal, R.S.; Ananthanarayan, L. Glucose oxidase - an overview (2009), Biotechnol. Adv., 27, 489-501.
[Johnstone-Robertson 2008] Johnstone-Robertson, M.; Clarke, K.; Harrison, S. Characterization of the distribution of glucose oxidase in Penicillium sp. CBS 120262 and Aspergillus niger NRRL-3 cultures and its effect on integrated product recovery (2008), Biotechnol. Bioeng., 99, 910-918.
[Paz-Alfaro 2009] Paz-Alfaro, K.J.; Ruiz-Granados, Y.G.; Uribe-Carvajal, S.; Sampedro, J.G. Trehalose-mediated thermal stabilization of glucose oxidase from Aspergillus niger (2009), J. Biotechnol., 141, 130-136.
[Guiseppi-Elie 2009] Guiseppi-Elie, A.; Choi, S.; Geckeler, K. Ultrasonic processing of enzymes: Effect on enzymatic activity of glucose oxidase (2009), J. Mol. Catal. B, 58, 118-123.
[Wu 2009] Wu, X.; Zhao, B.; Wu, P.; Zhang, H.; Cai, C. Effects of ionic liquids on enzymatic catalysis of the glucose oxidase toward the oxidation of glucose (2009), J. Phys. Chem. B, 113, 13365-13373.
[He 2009] He, C.; Liu, J.; Xie, L.; Zhang, Q.; Li, C.; Gui, D.; Zhang, G.; Wu, C. Activity and thermal stability improvements of glucose oxidase upon adsorption on core-shell PMMA-BSA nanoparticles (2009), Langmuir, 25, 13456-13460.
[Kumar 2009] Kumar, S.; Sitasawad, S.L. N-acetylcysteine prevents glucose/glucose oxidase-induced oxidative stress, mitochondrial damage and apoptosis in H9c2 cells (2009), Life Sci., 84, 328-336.
[Moreno-Jimenez 2008] Moreno-Jimenez, R.; Garcia-Soto, J.; Martinez-Cadena, G. Small GTP-binding proteins are associated with chitosomes and vesicles carrying glucose oxidase from Mucor circinelloides (2008), Microbiology, 154, 842-851.
[Liu 2009] Liu, Q.; Rauth, A.M.; Liu, J.; Babakhanian, K.; Wang, X.; Bendayan, R.; Wu, X.Y. Characterization of a microsphere formulation containing glucose oxidase and its in vivo efficacy in a murine solid tumor model (2009), Pharm. Res., 26, 2343-2357.
[Hashemifard 2010] Hashemifard, N.; Mohsenifar, A.; Ranjbar, B.; Allameh, A.; Lotfi, A.S.; Etemadikia, B. Fabrication and kinetic studies of a novel silver nanoparticles-glucose oxidase bioconjugate (2010), Anal. Chim. Acta, 675, 181-184.
[Macias-Sanchez 2011] Macias-Sanchez, K.; Garcia-Soto, J.; Lopez-Ramirez, A.; Martinez-Cadena, G. Rho1 and other GTP-binding proteins are associated with vesicles carrying glucose oxidase activity from Fusarium oxysporum f. sp. lycopersici (2011), Antonie van Leeuwenhoek, 99, 671-680.
[Altikatoglu 2010] Altikatoglu, M.; Basaran, Y.; Arioz, C.; Ogan, A.; Kuzu, H. Glucose oxidase-dextran conjugates with enhanced stabilities against temperature and pH (2010), Appl. Biochem. Biotechnol., 160, 2187-2197.
[Eryomin 2009] Eryomin, A.; Zhukovskaya, L.; Mikhailova, R. Effect of salts and Triton X-100 on ultrafiltration purification and properties of extracellular glucose oxidase from Penicillium adametzii LF F-2044.1 (2009), Appl. Biochem. Microbiol., 45, 248-257.
[Bhatti 2009] Bhatti, H.; Saleem, N. Characterization of glucose oxidase from Penicillium notatum (2009), Food Technol. Biotechnol., 47, 331-335.
[Courjean 2011] Courjean, O.; Mano, N. Recombinant glucose oxidase from Penicillium amagasakiense for efficient bioelectrochemical applications in physiological conditions (2011), J. Biotechnol., 151, 122-129.
[Wang 2010] Wang, Q.; Xu, W.; Wu, P.; Zhang, H.; Cai, C.; Zhao, B. New insights into the effects of thermal treatment on the catalytic activity and conformational structure of glucose oxidase studied by electrochemistry, IR spectroscopy, and theoretical calculation (2010), J. Phys. Chem. B, 114, 12754-12764.
[Witt 2000] Witt, S.; Wohlfahrt, G.; Schomburg, D.; Hecht, H.-J.; Kalisz, H.M. Conserved arginine-516 of Penicillium amagasakiense glucose oxidase is essential for the efficient binding of beta-D-glucose (2000), Biochem. J., 347, 553-559.
[Kalisz 1991] Kalisz, H.M.; Hecht, H.J.; Schomburg, D.; Schmid, R.D. Effects of carbohydrate depletion on the structure, stability and activity of glucose oxidase from Aspergillus niger (1991), Biochim. Biophys. Acta, 1080, 138-142.
[Semashko 2013] Semashko, T.; Mikhailova, R.; Ramanaviciene, A.; Ramanavicius, A. Specificity of glucose oxidase from Penicillium funiculosum 46.1 towards some redox mediators (2013), Appl. Biochem. Biotechnol., 171, 1739-1749 .
[Zia 2013] Zia, M.; Riaz, A.; Rasul, S.; Abbas, R. Evaluation of antimicrobial activity of glucose oxidase from Aspergillus niger EBL-A and Penicillium notatum (2013), Braz. Arch. Biol. Technol., 56, 956-961 .
[Balistreri 2016] Balistreri, N.; Gaboriau, D.; Jolivalt, C.; Launay, F. Covalent immobilization of glucose oxidase on mesocellular silica foams Characterization and stability towards temperature and organic solvents (2016), J. Mol. Catal. B, 127, 26-33 .
[Janati-Fard 2016] Janati-Fard, F.; Housaindokht, M.; Monhemi, H. Investigation of structural stability and enzymatic activity of glucose oxidase and its subunits (2016), J. Mol. Catal. B, 134, 16-24 .
[Kovacevic 2014] Kovacevic, G.; Blazic, M.; Draganic, B.; Ostafe, R.; Gavrovic-Jankulovic, M.; Fischer, R.; Prodanovic, R. Cloning, heterologous expression, purification and characterization of M12 mutant of Aspergillus niger glucose oxidase in yeast Pichia pastoris KM71H (2014), Mol. Biotechnol., 56, 305-311 .
[Marin-Navarro 2015] Marin-Navarro, J.; Roupain, N.; Talens-Perales, D.; Polaina, J. Identification and structural analysis of amino acid substitutions that increase the stability and activity of Aspergillus niger glucose oxidase (2015), PLoS ONE, 10, e0144289 .
[Jithendar 2015] Jithendar, T.; Sairam, K.; Verma, V. Research journal of pharmaceutical, biological and chemical sciences purification, characterization, thermostability and shelf life studies of glucose oxidase from Aspergillus niger PIL7 (2015), Res. J. Pharm. Biol. Chem. Sci., 6, 1666-1678 .
[Vuong 2016] Vuong, T.V.; Foumani, M.; MacCormick, B.; Kwan, R.; Master, E.R. Direct comparison of gluco-oligosaccharide oxidase variants and glucose oxidase substrate range and H2O2 stability (2016), Sci. Rep., 6, 37356 .
[Yu 2011] Yu, E.; Prodanovic, R.; Güven, G.; Ostafe, R.; Schwaneberg, U. Electrochemical oxidation of glucose using mutant glucose oxidase from directed protein evolution for biosensor and biofuel cell applications (2011), Appl. Biochem. Biotechnol., 165, 1448-1457 .
[Zhao 2009] Zhao, X.; Jia, H.; Kim, J.; Wang, P. Kinetic limitations of a bioelectrochemical electrode using carbon nanotube-attached glucose oxidase for biofuel cells (2009), Biotechnol. Bioeng., 104, 1068-1074 .
[La Rotta H. 2011] La Rotta H., C.; Ciniciato, G.; Gonzalez, E. Triphenylmethane dyes, an alternative for mediated electronic transfer systems in glucose oxidase biofuel cells (2011), Enzyme Microb. Technol., 48, 487-497 .
[Yuivar 2017] Yuivar, Y.; Barahona, S.; Alcaino, J.; Cifuentes, V.; Baeza, M. Biochemical and thermodynamical characterization of glucose oxidase, invertase, and alkaline phosphatase secreted by antarctic yeasts (2017), Front. Mol. Biosci., 4, 86 .
[Mano 2019] Mano, N. Engineering glucose oxidase for bioelectrochemical applications (2019), Bioelectrochemistry, 128, 218-240 .
[Kriaa 2020b] Kriaa, M.; Hammami, I.; Sahnoun, M.; Azebou, M.; Triki, M.; Kammoun, R. Purification, biochemical characterization and antifungal activity of a novel Aspergillus tubingensis glucose oxidase steady on broad range of pH and temperatures (2020), Bioprocess Biosyst. Eng., 38, 2155-2166 .
[Halalipour 2020] Halalipour, A.; Duff, M.R.; Howell, E.E.; Reyes-De-Corcuera, J.I. Catalytic activity and stabilization of phenyl-modified glucose oxidase at high hydrostatic pressure (2020), Enzyme Microb. Technol., 137, 109538 .
[Ge 2020] Ge, J.; Jiang, X.; Liu, W.; Wang, Y.; Huang, H.; Bai, Y.; Su, X.; Yao, B.; Luo, H. Characterization, stability improvement, and bread baking applications of a novel cold-adapted glucose oxidase from Cladosporium neopsychrotolerans SL16 (2020), Food Chem., 310, 125970 .
[Gau 2018] Gau, E.; Flecken, F.; Ksiazkiewicz, A.; Pich, A. Enzymatic synthesis of temperature-responsive poly(N-vinylcaprolactam) microgels with glucose oxidase (2018), Green Chem., 20, 431-439 .
[Jiang 2017] Jiang, P.; Liu, H.; Zhao, X.; Ding, Q. Physicochemical properties of soybean protein isolate affected by the cross-linking with horseradish peroxidase, glucose oxidase and glucose (2017), J. Food Meas. Charact., 11, 1196-1202 .
[Wang 2020] Wang, Y.; Wang, J.; Leng, F.; Ma, J.; Bagadi, A. Expression of Aspergillus niger glucose oxidase in Pichia pastoris and its antimicrobial activity against Agrobacterium and Escherichia coli (2020), PeerJ, 8, e9010 .
[Jagathy 2017] Jagathy, K.; Kalpana, K.; Rajeshkumar, S. Production, optimization, characterization and immobilization of glucose oxidase from Aspergillus species (2017), Res. J. Pharm. Technol., 10, 1924-1928 .
[Kang 2017] Kang, Z.; Jiao, K.; Yu, C.; Dong, J.; Peng, R.; Hu, Z.; Jiao, S. Direct electrochemistry and bioelectrocatalysis of glucose oxidase in CS/CNC film and its application in glucose biosensing and biofuel cells (2017), RSC Adv., 7, 4572-4579 .